Ortholog: glucosidase
KEGG ortholog K03931
Symbol: ygjK
EC: 3.2.1.-

Functional classification:
  KEGG Orthology (KO) > Not Included in Pathway or Brite > Unclassified: metabolism > Enzymes with EC numbers

Genes in model organisms:
  Escherichia coli K-12 MG1655: ygjK

Cross-references:
  COG: COG3408
  CAZy: GH63

References:
  Kurakata Y et al. Structural insights into the substrate specificity and function of Escherichia coli K12 YgjK, a glucosidase belonging to the glycoside hydrolase family 63. J Mol Biol 381:116-28 (2008) doi:10.1016/j.jmb.2008.05.061
